# CHRNA6
Organism: Homo sapiens
Identifier: Q15825
Protein name: Neuronal acetylcholine receptor subunit alpha-6

Regulation collected from pathway and interaction resources:
1. Signalling regulators without a cited paper, each acts on CHRNA6: SLURP1, SLURP2 [CellChatDB]
2. CTCF (Transcriptional repressor CTCF) induces transcription of CHRNA6 [DoRothEA-A, ORegAnno, PAZAR, DoRothEA confidence A; PMID 22951020]
3. FOXP3 (Forkhead box protein P3) regulates transcription of CHRNA6 [HTRIdb; PMID 20554955]
4. TP73 (Tumor protein p73) regulates transcription of CHRNA6 [HTRIdb; PMID 21245298]

Intercellular roles and location: cell surface, extracellular, ion channel, receptor, transmembrane, transporter